Reactions with no subsystem in Blattabacterium cuenoti
Subsystem of González-Domenech2012_MetabolicNetwork_iCG230 (BioModels MODEL1110130001), a genome-scale metabolic model of Blattabacterium cuenoti. It holds 3 reactions and 2 genes.

- 0.488 L-Alanine_C3H7NO2 + 0.001 AMP_C10H12N5O7P + 0.281 L-Arginine_C6H15N4O2 + 0.229 L-Asparagine_C4H8N2O3 + 0.229 L-Aspartate_C4H6NO4 + 45.7318 ATP_C10H12N5O13P3 + 6e-06 Coenzyme A_C21H32N7O16P3S + 0.126 CTP_C9H12N3O14P3 + 0.087 L-Cysteine_C3H7NO2S + 0.036 dATP_C10H12N5O12P3 + 0.014 dCTP_C9H12N3O13P3 + 0.014 dGTP_C10H12N5O13P3 + 0.036 dTTP_C10H13N2O14P3 + 1e-05 Flavin adenine dinucleotide oxidized_C27H31N9O15P2 + 0.25 L-Glutamine_C5H10N2O3 + 0.25 L-Glutamate_C5H8NO4 + 0.582 Glycine_C2H5NO2 + 0.203 GTP_C10H12N5O14P3 + 45.5608 H2O_H2O + 0.09 L-Histidine_C6H9N3O2 + 0.276 L-Isoleucine_C6H13NO2 + 0.428 L-Leucine_C6H13NO2 + 0.326 L-Lysine_C6H15N2O2 + 0.146 L-Methionine_C5H11NO2S + 0.00215 Nicotinamide adenine dinucleotide_C21H26N7O14P2 + 5e-05 Nicotinamide adenine dinucleotide - reduced_C21H27N7O14P2 + 0.00013 Nicotinamide adenine dinucleotide phosphate_C21H25N7O17P3 + 0.0004 Nicotinamide adenine dinucleotide phosphate - reduced_C21H26N7O17P3 + 0.001935 Phosphatidylethanolamine (Blattabacterium Periplaneta americana)_C1936H3748N50O400P50 + 0.0276 Peptidoglycan subunit of Blattabacterium Periplaneta americana_C40H62N8O21 + 0.176 L-Phenylalanine_C9H11NO2 + 0.21 L-Proline_C5H9NO2 + 5.2e-05 phosphatidylserine (Blattabacterium Periplaneta americana)_C1986H3698N50O500P50 + 0.035 Putrescine_C4H14N2 + 0.205 L-Serine_C3H7NO3 + 5e-05 5,6,7,8-Tetrahydrofolate + 0.000223 Thiamine diphosphate_C12H16N4O7P2S + 0.241 L-Threonine_C4H9NO3 + 0.054 L-Tryptophan_C11H12N2O2 + 0.131 L-Tyrosine_C9H11NO3 + 0.136 UTP_C9H11N2O15P3 + 0.402 L-Valine_C5H11NO2 → 45.5608 ADP_C10H12N5O10P2 + 45.5603 H+_H + 45.5628 Phosphate_HO4P + 0.7302 Diphosphate_HO7P2 in the cytosol. BiomassPam, no gene assigned. PMID 19880743.
- 2 H+_H + H2O_H2O + Urea_CH4N2O → CO2_CO2 + 2 Ammonium_H4N in the cytosol. urease (EC 3.5.1.5), encoded by (BPLAN_137) and (BPLAN_136). PMID 19880743.
- (S)-Dihydroorotate_C5H5N2O4 [extraorganism] ⇌ (S)-Dihydroorotate_C5H5N2O4 [cytosol]. S-Dihydroorotate transporter, no gene assigned.

Genes: BPLAN_137, BPLAN_136